MNXR129524: beta-lactamase

Reaction: HRE-664 + H2O = Substituted beta-amino acid
Not balanced or not checked.
Compounds:
- HRE-664 (MNXM167940; sabiorkM:25096), C15H14N2O6S, charge 0, SMILES C[C@@H](O)[C@H]1C(=O)N2C(C(=O)O)=C(OC3=CC=C(C(N)=O)C=C3)S[C@H]12
- H2O (WATER; mnx:WATER), H2O, charge 0, SMILES [H]O[H]
- Substituted beta-amino acid (MNXM740674; sabiorkM:6865)
EC numbers: 3.5.2.6 (beta-lactamase)

The same reaction in each source database:
- SABIO-RK 10215: H2O + HRE-664 = Substituted beta-amino acid
